Pathway figure: Hijacking of multiple phospholipid biosynthetic pathways and induction of membrane biogenesis by a picornaviral 3CD protein
Paper: Hijacking of multiple phospholipid biosynthetic pathways and induction of membrane biogenesis by a picornaviral 3CD protein. Sravani Banerjee, et al. PLoS Pathog. 2018 May;14(5):e1007086. PMC5983871, F11
Candidate Homo sapiens genes, from OCR of the figure and alias matching: GBF1, ARF1, PI4KB, GCA, PC, ART1, ACBD3

Caption: (A) The P3 precursor polyprotein is cleaved by the 3C-encoded protease activity by two distinct pathways: major and minor. Therefore, proteins 3AB and 3CD are present at substantially higher levels in an infected cell than products of the minor pathway. (B) 3CD hijacks the GBF1-Arf1-PI4KB pathway to induce PI4P biosynthesis. How 3CD recruits GBF1 to the membrane remains unclear. This recruitment event leads to Arf1 activation and is sensitive to golgicide A (GCA). Alteration of the back of the thumb of the 3D domain of 3CD (3CDm) interferes with Arf1 activation. Post-Arf1 activation, PI4KB is recruited to membranes and is itself activated for synthesis of PI4P. PI4P biosynthesis is inhibited by the PI4KB inhibitor, PIK93. Steps leading to recruitment and/or activation of PI4KB require the 3C domain of 3CD and are defective in 3CmD. The ability of 3CDm and 3CmD to complement the other () suggests that 3CD functions minimally at two discrete steps (black boxes). Importantly, these black boxes represent the least understood aspects of the normal pathway of PI4P biosynthesis: recruitment of GBF1 to membranes and recruitment of PI4KB to membranes and its subsequent activation. Identification of the cellular targets of 3CD may illuminate the cellular proteins participating in these black boxes of the normal cellular pathway of PI4P biogenesis. Biosynthesis of both PIP2 (PI4,5P2) and PC is also induced by 3CD. Induction of the synthesis of these lipids occurs by mechanisms distinct from that of PI4P as both 3CDm and 3CmD retain the capacity to cause elevation of these lipids (). Essentially nothing is known about how 3CD might induce the biosynthesis of these lipids, hence the big red question mark. However, as for PI4P biosynthesis, a non-genomic mechanism of induction is predicted by the inability of actinomycin D to interfere with induction of the biosynthesis of these lipids (Figs , and ). (C) The interaction of 3A with membrane spans the bilayer but that of 3AB does not. These differences in interaction with membrane may give rise to the functional differences reported herein. (D) It is well established that 3A interferes with GBF1 activation causing dissolution of the Golgi. The literature is rife with examples of 3A impacting localization and/or activity of PI4K either directly or in collaboration with ACBD3. Our studies reveal loss of PI4P in the presence of 3A. Whether or not this is caused by dissolution of the Golgi or active interference with PI4K activation or catalysis is not known. None of the activities of 3A can be modulated by the presence of 3CD. (E) 3AB showed no substantive change to Golgi integrity, so interactions with GBF1 may not occur. Golgi-associated PI4P was depleted in the presence of 3AB. It is not known if this outcome requires an interaction with PI4K, requires interference with PI4K activation and/or catalysis, or uses a PI4K-independent mechanism. What is clear, however, is that the ability of 3AB to interfere with steady-state levels of PI4P is suppressed completely in the presence of 3CD.
